EC 4.2.3.38: alpha-bisabolene synthase (BRENDA)
Reaction: (2E,6E)-farnesyl diphosphate = (E)-alpha-bisabolene + diphosphate
Class: Lyases > Carbon-oxygen lyases > Acting on phosphates
Synonyms: (E)-alpha-bisabolene synthase, apha-bisabolene synthase, BIS, bisabolene synthase, E-alpha-bisabolene synthase, More, TPS3
KEGG pathways: Biosynthesis of secondary metabolites; Sesquiterpenoid and triterpenoid biosynthesis
MetaCyc pathways: bisabolene biosynthesis (engineered); oleoresin sesquiterpene volatiles biosynthesis

Protein in Abies grandis: ag1 (O81086) (gene ag1) [Bohlmann 1998]; ag1 (O81086) [McAndrew 2011]
Reaction and mechanism in Abies grandis: (2E,6E)-farnesyl diphosphate = (E)-alpha-bisabolene + diphosphate (electrophilic reaction mechanism) [Bohlmann 1998]
Natural substrates and products in Abies grandis: (2E,6E)-farnesyl diphosphate -> (E)-alpha-bisabolene + diphosphate (product: (E)-alpha-bisabolene is the precursor in Abies species of todomatuic acid, juvabione, and related insect juvenile hormone mimics, overview) [Bohlmann 1998]; induced (E)-alpha-bisabolene biosynthesis constitutes part of a defense response targeted to insect herbivores, and possibly fungal pathogens, that is distinct from induced oleoresin monoterpene production [Bohlmann 1998]; (2E,6E)-farnesyl diphosphate -> (E)-alpha-bisabolene + diphosphate [McAndrew 2011]
Substrates and products in Abies grandis: (2E,6E)-farnesyl diphosphate -> (E)-alpha-bisabolene + diphosphate (the recombinant enzymes is substrate-specific and produces (E)-alpha-bisabolene as sole product) [Bohlmann 1998]
Metals and ions in Abies grandis: KCl (only weakly influences GDP conversion with the ag1 enzyme causing a 2fold activation at 100 mM KCl, but the monovalent cation has no effect with FDP as substrate) [Bohlmann 1998]; Mg2+ (activates, saturation with Mg2+ is reached at 5 mM, and no apparent inhibition of catalysis occurs up to 100 mM) [Bohlmann 1998]; Mn2+ (activates, but Mn2+ at concentrations higher than 1 mM results in a decline of activity with either substrate) [Bohlmann 1998]; the activity of recombinant ag1 requires a divalent cation cofactor, Mg2+ or Mn2+, which is employed to neutralize the negative charge of the diphosphate leaving group in the substrate ionization step of the reaction sequence. Mg2+ is more efficient in catalysis than is Mn2+. With GDP as substrate, however, Mn2+ at 0.5 mM yields a 4fold higher rate of monoterpene synthase activity compared to Mg2+ at concentrations up to 50 mM [Bohlmann 1998]; Mg2+ (required) [McAndrew 2011]
Activators (+) in Abies grandis: the enzyme is wound-inducible [Bohlmann 1998]
Inhibitors (-) in Abies grandis: Mn2+ (activates, but Mn2+ at concentrations higher than 1 mM results in a decline of activity with either substrate) [Bohlmann 1998]; alendronate [McAndrew 2011]; etidronate [McAndrew 2011]; farnesyl thiophosphate [McAndrew 2011]; geranyl thiodiphosphate [McAndrew 2011]; pamidronate [McAndrew 2011]
KM in Abies grandis: 0.0495 mM for (2E,6E)-farnesyl diphosphate (in 25 mM Tris, 15 mM MgCl2, pH 7.5, at 30°C) [McAndrew 2011]
kcat in Abies grandis: 0.002 s-1 for (2E,6E)-farnesyl diphosphate (in 25 mM Tris, 15 mM MgCl2, pH 7.5, at 30°C) [McAndrew 2011]
kcat/KM in Abies grandis: 0.038 mM-1 s-1 for (2E,6E)-farnesyl diphosphate (in 25 mM Tris, 15 mM MgCl2, pH 7.5, at 30°C) [McAndrew 2011]
Subunits in Abies grandis: x * 93776, sequence calculation [Bohlmann 1998]
Molecular weight in Abies grandis: 93776 Da (x * 93776, sequence calculation) [Bohlmann 1998]
Temperature optimum in Abies grandis: 25 °C (assay at) [Bohlmann 1998]
pI in Abies grandis: 5.03 (sequence calculation) [Bohlmann 1998]
Crystal structure in Abies grandis: apo form and bound to five inhibitors, sitting drop vapor diffusion method, using 100 mM Tris pH 8.5, 100 mM NaCl, and 23% (w/v) PEG 3350 [McAndrew 2011]
Cloning in Abies grandis: gene ag1, cloning from a wound-induced stem-cDNA library, DNA and amino acid sequence determination and analysis, sequence comparisons, phylogenetic tree, functional expression in Escherichia coli strain XL1-Blue [Bohlmann 1998]; expressed in Escherichia coli BL21(DE3) cells [McAndrew 2011]
Purification in Abies grandis: HisTrap column chromatography and Superdex 200 gel filtration [McAndrew 2011]
Names used in Abies grandis: (E)-alpha-bisabolene synthase [Bohlmann 1998]; the enzyme belongs to the terpenoid synthases, subgroup sesquiterpene synthases [Bohlmann 1998]; apha-bisabolene synthase [McAndrew 2011]; BIS [McAndrew 2011]

Protein in Ginkgo biloba: A0A097SRT3 [Parveen 2015]
Natural substrates and products in Ginkgo biloba: (2E,6E)-farnesyl diphosphate -> (E)-alpha-bisabolene + diphosphate [Parveen 2015]; NMR analysis of in vivo products [Parveen 2015]
Substrates and products in Ginkgo biloba: NMR analysis of in vitro products [Parveen 2015]
KM in Ginkgo biloba: Michaelis-Menten steady-state kinetics, the enzyme exhibits a hyperbolic FPP saturation kinetic plot [Parveen 2015]; 0.07742 mM for (2E,6E)-farnesyl diphosphate (at pH 7.5 and 25°C) [Parveen 2015]; 0.07742 mM for (2E,6E)-farnesyl diphosphate (pH 7.5, 22°C, recombinant His-tagged enzyme) [Parveen 2015]
kcat in Ginkgo biloba: 0.01 s-1 for (2E,6E)-farnesyl diphosphate (at pH 7.5 and 25°C) [Parveen 2015]; 0.01 s-1 for (2E,6E)-farnesyl diphosphate (pH 7.5, 22°C, recombinant His-tagged enzyme) [Parveen 2015]
kcat/KM in Ginkgo biloba: 0.129 mM-1 s-1 for (2E,6E)-farnesyl diphosphate (pH 7.5, 22°C, recombinant His-tagged enzyme) [Parveen 2015]
Function in Ginkgo biloba: evolution (phylogenetic analysis reveals the two terpene synthase genes GbTPS1 and GbTPS2, encoding farnesol and bisabolene synthases, respectively, as primitive genes that might have evolved from an ancestral diterpene synthase. The enzyme belongs to the terpene synthase family, gymnosperm-specific TPSd subfamily, that further segregates into the TPSd1, TPSd2, and TPSd3 clades based on the phylogenetic analysis of 29 and 72 gymnosperm TPSs. The majority of gymnosperm sesquiterpene synthases fall within the TPSd2 clade) [Parveen 2015]
Source tissue in Ginkgo biloba: leaf [Parveen 2015]; leaf (mature, very low enzyme levels in immature leaves) [Parveen 2015]; the highest GbTPS2 transcripts levels are observed in seedling root systems, which are approximately twofold higher than the levels observed in mature leaves. GbTPS2 transcript levels are substantially higher in these two tissues than all others analyzed, and the lowest levels are observed in mature seeds and stems [Parveen 2015]; root [Parveen 2015]; root (highest expression) [Parveen 2015]; seed (very low enzyme levels) [Parveen 2015]; seedling [Parveen 2015]; shoot apical meristem (very low enzyme levels) [Parveen 2015]; stem (very low enzyme levels) [Parveen 2015]
Subunits in Ginkgo biloba: x * 61000, SDS-PAGE [Parveen 2015]; x * 61000, recombinant His-tagged enzyme, SDS-PAGE [Parveen 2015]
pH optimum in Ginkgo biloba: 7.5 (assay at) [Parveen 2015]
Temperature optimum in Ginkgo biloba: 22 °C (assay at room temperature) [Parveen 2015]
Cloning in Ginkgo biloba: expressed in Saccharomyces cerevisiae strain INVSc1 and Escherichia coli BL21 (DE) cells [Parveen 2015]; gene TPS2, DNA and amino acid sequence determination and analysis, sequence comparisons and phylogenetic analysis, recombinant expression of C-terminally His-tagged enzyme in Escherichia coli strain BL21(DE3), functional recombinant expression in Saccharomyces cerevisiae strain INVSc1 [Parveen 2015]
Purification in Ginkgo biloba: Ni-NTA column chromatography [Parveen 2015]; recombinant His-tagged enzyme from Escherichia coli strain BL21(DE3) by nickel affinity chromatography [Parveen 2015]
Names used in Ginkgo biloba: GbTPS2 [Parveen 2015]; TPS2 [Parveen 2015]

Protein in Santalum album: A0A0A0RDZ8 (Indian sandalwood) [Srivastava 2015]
Natural substrates and products in Santalum album: (2E,6E)-farnesyl diphosphate -> (S)-beta-bisabolene + alpha-bisabolol + diphosphate [Srivastava 2015]
KM in Santalum album: 0.01259 mM for (2E,6E)-farnesyl diphosphate (at 30°C, pH not specified in the publication) [Srivastava 2015]
kcat in Santalum album: 0.0067 s-1 for (2E,6E)-farnesyl diphosphate (at 30°C, pH not specified in the publication) [Srivastava 2015]
kcat/KM in Santalum album: 0.5 mM-1 s-1 for (2E,6E)-farnesyl diphosphate (at 30°C, pH not specified in the publication) [Srivastava 2015]
Subunits in Santalum album: x * 65900, calculated from amino acid sequence [Srivastava 2015]
pI in Santalum album: 5.5 (calculated from amino acid sequence) [Srivastava 2015]
Cloning in Santalum album: expressed in Escherichia coli BL21(DE3) or Rosetta 2 DE3 cells [Srivastava 2015]
Purification in Santalum album: Ni-affinity column chromatography, and Superdex 200 gel filtration [Srivastava 2015]
Names used in Santalum album: beta-bisabolene synthase [Srivastava 2015]

Protein in Pseudotsuga menziesii: studied in [Huber 2005]
Substrates and products in Pseudotsuga menziesii: (2E,6E)-farnesyl diphosphate -> (E)-gamma-bisabolene + diphosphate (product identification by GC-MS, overview) [Huber 2005]
Source tissue in Pseudotsuga menziesii: bark (from 1-year-old rooted saplings) [Huber 2005]; shoot (fresh, green, with needles, from 1-year-old rooted saplings) [Huber 2005]
Temperature optimum in Pseudotsuga menziesii: 30 °C (assay at) [Huber 2005]
Cloning in Pseudotsuga menziesii: cloning from a cDNA library, DNA and amino acid sequence determination and analysis, sequence comparisons, functional expression in Escherichia coli strain BL21 [Huber 2005]
Names used in Pseudotsuga menziesii: (E)-alpha-bisabolene synthase [Huber 2005]; TPS3 [Huber 2005]

Protein in Picea abies: TPS-Bis (Q675L6) (Norway spruce, gene PaTPS-Bis) [Martin 2004]
Natural substrates and products in Picea abies: (2E,6E)-farnesyl diphosphate -> (E)-alpha-bisabolene + diphosphate (a step in the terpene synthesis pathway, overview) [Martin 2004]
Substrates and products in Picea abies: (2E,6E)-farnesyl diphosphate -> (E)-alpha-bisabolene + diphosphate (product: product identification by GC-MS) [Martin 2004]
Cloning in Picea abies: gene PaTPS-Bis, DNA and amino acid sequence determination and analysis, expression and phylogenetic analysis, sequence comparison with other enzymes of the terpene synthase family, functional expression in Escherichia coli [Martin 2004]
Names used in Picea abies: E-alpha-bisabolene synthase [Martin 2004]; the enzyme belongs to the sesquiterpene synthase family of enzymes, TPS-d subfamily [Martin 2004]

Protein in Picea glauca: white spruce [Godard 2007]
Source tissue in Picea glauca: seedling (determination of enzyme expression) [Godard 2007]
Cloning in Picea glauca: expression of the enzyme under control of the potato proteinase inhibitor II pinII-promoter in Picea glauca seedlings, as well as in Arabidopsis thaliana and Nicotiana tabacum in a cell-specific manner in trichomes, expression analysis of theGUS-(E)-alpha-bisabolene synthase construct, overview [Godard 2007]
Names used in Picea glauca: (E)-alpha-bisabolene synthase [Godard 2007]

References:
[Martin 2004] Martin, D.M.; Faeldt, J.; Bohlmann, J. Functional characterization of nine Norway spruce TPS genes and evolution of gymnosperm terpene synthases of the TPS-d subfamily (2004), Plant Physiol., 135, 1908-1927.
[Huber 2005] Huber, D.P.; Philippe, R.N.; Godard, K.A.; Sturrock, R.N.; Bohlmann, J. Characterization of four terpene synthase cDNAs from methyl jasmonate-induced Douglas-fir, Pseudotsuga menziesii (2005), Phytochemistry, 66, 1427-1439.
[Godard 2007] Godard, K.A.; Byun-McKay, A.; Levasseur, C.; Plant, A.; Seguin, A.; Bohlmann, J. Testing of a heterologous, wound- and insect-inducible promoter for functional genomics studies in conifer defense (2007), Plant Cell Rep., 26, 2083-2090.
[Bohlmann 1998] Bohlmann, J.; Crock, J.; Jetter, R.; Croteau, R. Terpenoid-based defenses in conifers: cDNA cloning, characterization, and functional expression of wound-inducible (E)-alpha-bisabolene synthase from grand fir (Abies grandis) (1998), Proc. Natl. Acad. Sci. USA, 95, 6756-6761.
[McAndrew 2011] McAndrew, R.P.; Peralta-Yahya, P.P.; DeGiovanni, A.; Pereira, J.H.; Hadi, M.Z.; Keasling, J.D.; Adams, P.D. Structure of a three-domain sesquiterpene synthase: a prospective target for advanced biofuels production (2011), Structure, 19, 1876-1884.
[Parveen 2015] Parveen, I.; Wang, M.; Zhao, J.; Chittiboyina, A.G.; Tabanca, N.; Ali, A.; Baerson, S.R.; Techen, N.; Chappell, J.; Khan, I.A.; Pan, Z. Investigating sesquiterpene biosynthesis in Ginkgo biloba molecular cloning and functional characterization of (E,E)-farnesol and alpha-bisabolene synthases (2015), Plant Mol. Biol., 89, 451-462 .
[Srivastava 2015] Srivastava, P.L.; Daramwar, P.P.; Krithika, R.; Pandreka, A.; Shankar, S.S.; Thulasiram, H.V. Functional characterization of novel sesquiterpene synthases from indian sandalwood, Santalum album (2015), Sci. Rep., 5, 10095 .